2-Oxo-glutaric acid + L-Cysteine = L-Glutamic acid + 3-Mercapto-pyruvic acid ( Methionine and Cysteine metabolism )
Source: INOH, through Pathway Commons. Organism: Homo sapiens.
Pathway Commons derived these pairs by rule from the database's reactions. Any PMIDs belong to those reactions, and may not test the pair. Where INOH names a whole class, such as kinases, every member is listed, tested or not.

Network:
- Each of 2-Oxo-glutaric acid, L-glutamic acid, 3-mercaptopyruvic acid is consumed under control of GOT1, GOT2.
- L-cysteine is consumed under control of GOT1 [PMID 7113743, 15189131]; GOT2 [PMID 754189, 15189131].
- Each of 2-Oxo-glutaric acid, L-cysteine is used to produce 3-mercaptopyruvic acid, L-glutamic acid.
- Each of L-glutamic acid, 3-mercaptopyruvic acid is used to produce 2-Oxo-glutaric acid, L-cysteine.
- GOT1 controls production of 2-Oxo-glutaric acid, 3-mercaptopyruvic acid, L-glutamic acid; L-cysteine [PMID 7113743, 15189131].
- GOT2 controls production of 2-Oxo-glutaric acid, L-glutamic acid; 3-mercaptopyruvic acid [PMID 754189, 9537447, 20191298, 21527544]; L-cysteine [PMID 754189, 15189131].
- 2-Oxo-glutaric acid reacts with L-cysteine.
- L-glutamic acid reacts with 3-mercaptopyruvic acid.

Genes (2): GOT1, GOT2
Small molecules (4): 2-Oxo-glutaric acid; 3-mercaptopyruvic acid; L-cysteine; L-glutamic acid